JCHAIN (Homo sapiens): relations recorded in Comparative Toxicogenomics Database
This database curates links between chemicals and genes. Its gene-to-gene pairs are inferred by rule, often only because both genes are linked to the same chemical, so the cited papers may not show a direct effect.

JCHAIN has its state changed by ABCB1 [PMID 23896426, 25728017]; ABCG2 [PMID 23896426, 37660740]; ALAD [PMID 16341691, 19515364, 20510440, 23896426, 30025905, 30081045]; ALDH2 [PMID 23896426, 28212632]; BACH1 [PMID 23896426, 36096218]; CA1 [PMID 23720494, 23896426]; EGF [PMID 1502195, 23896426]; ESR1 [PMID 23896426, 31689473]; GCLC [PMID 23896426]; GCLM [PMID 23896426, 25728017]; GSTT1 [PMID 23896426, 25728017]; HECTD4 [PMID 23896426, 28212632]; HSPA1B [PMID 16513158, 23896426]; IFNA1 [PMID 16005709, 23896426]; IFNA13 [PMID 16005709, 23896426]; IFNG [PMID 19306086, 23896426]; IL1A [PMID 1502195, 9278552, 23896426]; IL1B [PMID 1502195, 23896426]; IL6 [PMID 16513158, 20471814, 21333594, 23896426]; LEP [PMID 10965932, 23896426]; MCOLN1 [PMID 20864526, 23896426]; MIR182 [PMID 22045813, 23896426]; MIR183 [PMID 22045813, 23896426]; MIR96 [PMID 22045813, 23896426]; MT1A [PMID 22995156, 23896426].
JCHAIN has its state changed by MT2A [PMID 20303360, 21328412, 22005883, 23896426]; MYL2 [PMID 23896426, 28212632]; NBDY [PMID 23720494, 23896426]; NGB [PMID 19154338, 23896426]; PPCDC [PMID 23720494, 23896426]; PSEN1 [PMID 21239495, 23896426]; SLC11A2 [PMID 12388109, 19306086, 22562489, 23896426, 25483413, 28904291]; SLC30A1 [PMID 18615482, 23896426]; SLC30A2 [PMID 17065149, 17126599, 17349999, 19494234, 19496757, 23896426]; SLC30A3 [PMID 17349999, 23896426]; SLC30A5 [PMID 17234632, 23896426]; SLC30A8 [PMID 16984975, 23896426]; SLC39A1 [PMID 11301334, 12888280, 14525987, 15322118, 17126599, 23896426 and 1 more]; SLC39A14 [PMID 23896426, 28904291]; SLC39A4 [PMID 12801924, 14709598, 15322118, 17126599, 17202136, 23896426]; SLC39A6 [PMID 12839489, 17126599, 18272141, 23896426]; SLC39A8 [PMID 18390834, 22345571, 23896426, 26102734, 34822840]; SLC47A1 [PMID 23896426, 27871888]; SLC47A2 [PMID 23896426, 27871888]; SLC4A7 [PMID 17687451, 23896426]; SLC8A1 [PMID 10329968, 23896426]; STIM1 [PMID 23896426, 24953315]; TNF [PMID 7532385, 16513158, 19306086, 22345571, 23896426]; TRPC1 [PMID 23896426, 24953315]; TRPM7 [PMID 23896426, 30770447, 32080757].
JCHAIN has its state changed by TRPV5 [PMID 23896426, 23968883]; TRPV6 [PMID 21146870, 23896426, 23968883]; VDR [PMID 19515364, 20692022, 23433214, 23896426].
JCHAIN is affected by (-)-demecolcine [PMID 23649840]; CGP 52608 [PMID 28238834]; Delta(9)-tetrahydrocannabinol [PMID 23727458]; Vincristine [PMID 23649840]; Zinc deficiency [PMID 22171008]; arsenite(3-) [PMID 23974009]; butanal [PMID 30002397]; cadmium atom; ethyl methanesulfonate [PMID 23649840]; formaldehyde [PMID 23649840]; heptanal [PMID 30002397]; hexanal [PMID 30002397]; hydroquinone [PMID 29221148]; hydroxychloroquine [PMID 28863153]; lead(0); leflunomide [PMID 28988120]; methotrexate [PMID 28863153]; methyl methanesulfonate [PMID 23649840]; nickel atom [PMID 23195993, 25583101]; nonanal [PMID 30002397]; octanal [PMID 30002397]; pentanal [PMID 30002397]; pesticide [PMID 27406225]; propanal [PMID 30002397]; sulfasalazine [PMID 28863153].
JCHAIN is affected by tetrathiomolybdate(2-) [PMID 37290678].
JCHAIN is in a complex with RORA.